Organism: Homo sapiens
Source: DisGeNet, disease

Members (7):
DNMT1, KIF1A, NGF, NTRK1, RETREG1, SCN9A, WNK1

Category: Hereditary Sensory Autonomic Neuropathy, Type 2